Iron-sulfur cluster biosynthesis in Pseudomonas fluorescens (strain Pf0-1)

Class: Cofactor biosynthesis

Member: Cysteine desulfurase IscS, gene iscS (Pfl01_4612), UniProt Q3K7A5, EC 2.8.1.7
  (sulfur carrier)-H + L-cysteine = (sulfur carrier)-SH + L-alanine [RHEA:43892]
  Cofactors: pyridoxal 5'-phosphate
  Location: Cytoplasm
  Evidence for the pathway: by sequence model
